MNXR133428: L-lactate dehydrogenase (cytochrome)

Reaction: (S)-lactate + 2 ferricyanide = 2 H(+) + pyruvate + 2 ferrocyanide
Mass and charge balanced.
Compounds:
- (S)-lactate (MNXM1371363; chebi:16651), C3H5O3, charge -1, SMILES C[C@H](O)C(=O)[O-]
- ferricyanide (MNXM729731; chebi:5020), C6FeN6, charge -3, SMILES N#C[Fe-3](C#N)(C#N)(C#N)(C#N)C#N
- H(+) (MNXM1; mnx:PROTON), H, charge 1, SMILES [H+]
- pyruvate (MNXM23; chebi:15361), C3H3O3, charge -1, SMILES CC(=O)C(=O)[O-]
- ferrocyanide (MNXM729733; chebi:5032), C6FeN6, charge -4, SMILES N#C[Fe-4](C#N)(C#N)(C#N)(C#N)C#N
EC numbers: 1.1.2.3 (L-lactate dehydrogenase (cytochrome))

The same reaction in each source database:
- SABIO-RK 7715: L-Lactate + 2 Hexacyanoferrate(III) = Pyruvate + 2 Hexacyanoferrate(II)
